Complex: Gja1-Hsp90-Tomm20 complex
Organism: Rattus norvegicus
Source: CORUM 5.0

Subunits:
Gja1
Hsp90aa1
Tomm20